MNXR199885: reaction in the MetaNetX namespace

Reaction: benzene (MNXM1651) + Acceptor (MNXM8975) + H2O (WATER) = phenol (MNXM320) + a reduced two electron carrier (MNXM36)
Not balanced or not checked.
Compounds:
- benzene (MNXM1651; chebi:16716), C6H6, charge 0, SMILES C1=CC=CC=C1
- Acceptor (MNXM8975; keggC:C00028)
- H2O (WATER; mnx:WATER), H2O, charge 0, SMILES [H]O[H]
- phenol (MNXM320; chebi:15882), C6H6O, charge 0, SMILES OC1=CC=CC=C1
- a reduced two electron carrier (MNXM36; metacycM:Donor-H2), H4*, charge 0, SMILES [H][*]([H])([H])[H]

The same reaction in each source database:
- MetaCyc RXN-23213: benzene + H2O + an oxidized electron carrier => phenol + a reduced two electron carrier
